MNXR101509: Glucan 1,3-alpha-glucosidase (asnglcnacglcnacman(man(manman)manman)manmanman) (glc-A)

Reaction: alpha-D-glucose (MNXM1105027) + Asn(-b1)GlcNAc(4-b1)GlcNAc(4-b1)Man[(6-a1)Man[(6-a1)Man(2-a1)Man](3-a1)Man(2-a1)Man](3-a1)Man(2-a1)Man(2-a1)Man (MNXM147045) = Asn(-b1)GlcNAc(4-b1)GlcNAc(4-b1)Man[(6-a1)Man[(6-a1)Man(2-a1)Man](3-a1)Man(2-a1)Man](3-a1)Man(2-a1)Man(2-a1)Man(3-a1)Glc (MNXM147046) + H2O (WATER)
Not balanced or not checked.
Compounds:
- alpha-D-glucose (MNXM1105027; chebi:17925), C6H12O6, charge 0, SMILES OC[C@H]1O[C@H](O)[C@H](O)[C@@H](O)[C@@H]1O
- Asn(-b1)GlcNAc(4-b1)GlcNAc(4-b1)Man[(6-a1)Man[(6-a1)Man(2-a1)Man](3-a1)Man(2-a1)Man](3-a1)Man(2-a1)Man(2-a1)Man (MNXM147045; biggM:asnglcnacglcnacman_man_manman_manman_manmanman)
- Asn(-b1)GlcNAc(4-b1)GlcNAc(4-b1)Man[(6-a1)Man[(6-a1)Man(2-a1)Man](3-a1)Man(2-a1)Man](3-a1)Man(2-a1)Man(2-a1)Man(3-a1)Glc (MNXM147046; biggM:asnglcnacglcnacman_man_manman_manman_manmanmanglc)
- H2O (WATER; mnx:WATER), H2O, charge 0, SMILES [H]O[H]

The same reaction in each source database:
- BiGG MG3A (Glucan 1,3-alpha-glucosidase (asnglcnacglcnacman(man(manman)manman)manmanman) (glc-A)): Asn(-b1)GlcNAc(4-b1)GlcNAc(4-b1)Man[(6-a1)Man[(6-a1)Man(2-a1)Man](3-a1)Man(2-a1)Man](3-a1)Man(2-a1)Man(2-a1)Man + Alpha-D-glucose = H2O H2O + Asn(-b1)GlcNAc(4-b1)GlcNAc(4-b1)Man[(6-a1)Man[(6-a1)Man(2-a1)Man](3-a1)Man(2-a1)Man](3-a1)Man(2-a1)Man(2-a1)Man(3-a1)Glc
- ModelSEED rxn35305 (glucan 1,3-alpha-glucosidase (asnglcnacglcnacman(man(manman)manman)manmanman) (glc-A); R_MG3A): H2O + Asn(-b1)GlcNAc(4-b1)GlcNAc(4-b1)Man[(6-a1)Man[(6-a1)Man(2-a1)Man](3-a1)Man(2-a1)Man](3-a1)Man(2-a1)Man(2-a1)Man(3-a1)Glc = alpha-D-Glucose + Asn(-b1)GlcNAc(4-b1)GlcNAc(4-b1)Man[(6-a1)Man[(6-a1)Man(2-a1)Man](3-a1)Man(2-a1)Man](3-a1)Man(2-a1)Man(2-a1)Man
